Pathway figure: Analysis of the association and predictive value of hyperhomocysteinaemia for obstructive coronary artery disease
Paper: Analysis of the association and predictive value of hyperhomocysteinaemia for obstructive coronary artery disease. Hao-Yu Wu, et al. J Int Med Res. 2021 Jul;49(7):03000605211033495. PMC8312177, F1
Text mining of the figure suggests these Homo sapiens genes: BHMT, HLA-DRB1, HEY, CBS

Caption: The biogenesis pathway of homocysteine (Hcy). CBS, cystathionine β-synthase; MS, methionine synthase; SAM, S-adenosylmethionine; SAH, S-adenosylhomocysteine; BHMT, betaine Hcy methyltransferase.
